Vmn1r198 (MGI:MGI:2159689)
Organism: Mus musculus
Type: Gene Ontology causal activity model

Annotated activities:
- Vmn1r198 acts causally upstream of or within response to pheromone [PMID 11802169]
- Vmn1r198 has pheromone binding [PMID 11802169]
- Vmn1r198 has pheromone receptor activity [PMID 11802169]
Other statements:
- Vmn1r198 (located in plasma membrane) [PMID 11802169]